Usp17la (MGI:MGI:107699)
Organism: Mus musculus
Type: Gene Ontology causal activity model

Annotated activities:
- Usp17la has cysteine-type deubiquitinase activity [PMID 8622927]
- Usp17la acts causally upstream of or within protein deubiquitination [PMID 8622927]